Pathway: UMP biosynthesis via de novo pathway
Organism: Leptothrix cholodnii (strain ATCC 51168 / LMG 8142 / SP-6) (Leptothrix discophora (strain SP-6))

Class: Pyrimidine metabolism

Sub-pathway: (S)-dihydroorotate from bicarbonate
Step 2 of 3: Aspartate carbamoyltransferase catalytic subunit, gene pyrB (Lcho_3959), UniProt B1Y8E7, EC 2.1.3.2
  carbamoyl phosphate + L-aspartate = N-carbamoyl-L-aspartate + phosphate + H(+) [RHEA:20013]
  Evidence for the pathway: by sequence model
Step 3 of 3: Dihydroorotase, gene pyrC (Lcho_4020), UniProt B1XWS5, EC 3.5.2.3
  (S)-dihydroorotate + H2O = N-carbamoyl-L-aspartate + H(+) [RHEA:24296]
  Cofactors: Zn(2+)
  Evidence for the pathway: by sequence model

Sub-pathway: orotate from (S)-dihydroorotate (quinone route)
Step 1 of 1: Dihydroorotate dehydrogenase (quinone), gene pyrD (Lcho_1055), UniProt B1Y3C1, EC 1.3.5.2
  (S)-dihydroorotate + a quinone = orotate + a quinol [RHEA:30187]
  Cofactors: FMN
  Location: Cell membrane; Peripheral membrane protein
  Function: Catalyzes the conversion of dihydroorotate to orotate with quinone as electron acceptor.
  Evidence for the pathway: by sequence model

Sub-pathway: UMP from orotate
Step 2 of 2: Orotidine 5'-phosphate decarboxylase, gene pyrF (Lcho_4108), UniProt B1XXP1, EC 4.1.1.23
  orotidine 5'-phosphate + H(+) = UMP + CO2 [RHEA:11596]
  Evidence for the pathway: by sequence model
